N-acetylmuramoyl-L-alanyl-D-glutamyl-L-lysyl-(N(6)-triglycine)-D-alanyl-D-alanine-diphosphoundecaprenyl-N-acetylglucosamine:glycine glycyltransferase
Rhea reaction RHEA:30443

Enzyme classification: EC 2.3.2.18, N-acetylmuramoyl-L-alanyl-D-glutamyl-L-lysyl-(N(6)-triglycine)-D-alanyl-D-alanine-diphosphoundecaprenyl-N-acetylglucosamine:glycine glycyltransferase
Equation: MurNAc-L-Ala-D-isoglutaminyl-L-Lys-(N(6)-tri-Gly)-D-Ala-D-Ala-diphospho-di-trans,octa-cis-undecaprenyl-GlcNAc + 2 glycyl-tRNA(Gly) = MurNAc-L-Ala-D-isoglutaminyl-L-Lys-(N(6)-penta-Gly)-D-Ala-D-Ala-diphospho-di-trans,octa-cis-undecaprenyl-GlcNAc + 2 tRNA(Gly) + 2 H(+)
Left side:
- MurNAc-L-Ala-D-isoglutaminyl-L-Lys-(N(6)-tri-Gly)-D-Ala-D-Ala-diphospho-di-trans,octa-cis-undecaprenyl-GlcNAc [undecaprenyldiphospho-N-acetyl-(N-acetylglucosaminyl)muramoyl-L-alanyl-D-isoglutaminyl-(glycyl)3-L-lysyl-D-alanyl-D-alanine(2−)]: CHEBI:62235; formula C100H164N12O28P2, charge -2; SMILES CC(=O)N[C@H]1[C@H](O[C@H]2[C@H](O[C@H](C)C(=O)N[C@@H](C)C(=O)N[C@H](CCC(=O)N[C@@H](CCCCNC(=O)CNC(=O)CNC(=O)C[NH3+])C(=O)N[C@H](C)C(=O)N[C@H](C)C(=O)[O-])C(N)=O)[C@@H](NC(C)=O)[C@@H](OP(=O)([O-])OP(=O)([O-])OC/C=C(/C)CC/C=C(/C)CC/C=C(/C)CC/C=C(/C)CC/C=C(/C)CC/C=C(/C)CC/C=C(/C)CC/C=C(/C)CC/C=C(\C)CC/C=C(\C)CCC=C(C)C)O[C@@H]2CO)O[C@H](CO)[C@@H](O)[C@@H]1O
- 2 x glycyl-tRNA(Gly): GENERIC:9683; reactive part 3'-glycyladenylyl group (CHEBI:78522)
Right side:
- MurNAc-L-Ala-D-isoglutaminyl-L-Lys-(N(6)-penta-Gly)-D-Ala-D-Ala-diphospho-di-trans,octa-cis-undecaprenyl-GlcNAc [undecaprenyldiphospho-N-acetyl-(N-acetylglucosaminyl)muramoyl-L-alanyl-D-isoglutaminyl-(glycyl)5-L-lysyl-D-alanyl-D-alanine(2−)]: CHEBI:62236; formula C104H170N14O30P2, charge -2; SMILES CC(=O)N[C@H]1[C@H](O[C@H]2[C@H](O[C@H](C)C(=O)N[C@@H](C)C(=O)N[C@H](CCC(=O)N[C@@H](CCCCNC(=O)CNC(=O)CNC(=O)CNC(=O)CNC(=O)C[NH3+])C(=O)N[C@H](C)C(=O)N[C@H](C)C(=O)[O-])C(N)=O)[C@@H](NC(C)=O)[C@@H](OP(=O)([O-])OP(=O)([O-])OC/C=C(/C)CC/C=C(/C)CC/C=C(/C)CC/C=C(/C)CC/C=C(/C)CC/C=C(/C)CC/C=C(/C)CC/C=C(/C)CC/C=C(\C)CC/C=C(\C)CCC=C(C)C)O[C@@H]2CO)O[C@H](CO)[C@@H](O)[C@@H]1O
- 2 x tRNA(Gly): GENERIC:9664; reactive part AMP 3'-end residue (CHEBI:78442)
- 2 x H(+) [hydron]: CHEBI:15378; formula H, charge 1; SMILES [H+]
Reaction SMILES (left to right): CC(=O)N[C@H]1[C@H](O[C@H]2[C@H](O[C@H](C)C(=O)N[C@@H](C)C(=O)N[C@H](CCC(=O)N[C@@H](CCCCNC(=O)CNC(=O)CNC(=O)C[NH3+])C(=O)N[C@H](C)C(=O)N[C@H](C)C(=O)[O-])C(N)=O)[C@@H](NC(C)=O)[C@@H](OP(=O)([O-])OP(=O)([O-])OC/C=C(/C)CC/C=C(/C)CC/C=C(/C)CC/C=C(/C)CC/C=C(/C)CC/C=C(/C)CC/C=C(/C)CC/C=C(/C)CC/C=C(\C)CC/C=C(\C)CCC=C(C)C)O[C@@H]2CO)O[C@H](CO)[C@@H](O)[C@@H]1O.*P(=O)([O-])OC[C@H]1O[C@@H](N2C=NC3=C(N)N=CN=C32)[C@H](O)[C@@H]1OC(=O)C[NH3+].*P(=O)([O-])OC[C@H]1O[C@@H](N2C=NC3=C(N)N=CN=C32)[C@H](O)[C@@H]1OC(=O)C[NH3+]>>CC(=O)N[C@H]1[C@H](O[C@H]2[C@H](O[C@H](C)C(=O)N[C@@H](C)C(=O)N[C@H](CCC(=O)N[C@@H](CCCCNC(=O)CNC(=O)CNC(=O)CNC(=O)CNC(=O)C[NH3+])C(=O)N[C@H](C)C(=O)N[C@H](C)C(=O)[O-])C(N)=O)[C@@H](NC(C)=O)[C@@H](OP(=O)([O-])OP(=O)([O-])OC/C=C(/C)CC/C=C(/C)CC/C=C(/C)CC/C=C(/C)CC/C=C(/C)CC/C=C(/C)CC/C=C(/C)CC/C=C(/C)CC/C=C(\C)CC/C=C(\C)CCC=C(C)C)O[C@@H]2CO)O[C@H](CO)[C@@H](O)[C@@H]1O.*P(=O)([O-])OC[C@H]1O[C@@H](N2C=NC3=C(N)N=CN=C32)[C@H](O)[C@@H]1O.*P(=O)([O-])OC[C@H]1O[C@@H](N2C=NC3=C(N)N=CN=C32)[C@H](O)[C@@H]1O.[H+].[H+]
Status: approved, chemically balanced.
Cross-references: MetaCyc RXN-11297; KEGG R08778

Enzymes curated in Swiss-Prot (12 proteins, 12 organisms):
- Staphylococcus aureus (strain NCTC 8325 / PS 47): femB, Aminoacyltransferase FemB (Q2FYR1; experimental; PMID:15228543)
- Staphylococcus aureus: femB, Aminoacyltransferase FemB (P0A0A8)
- Staphylococcus aureus (strain COL): femB, Aminoacyltransferase FemB (Q5HG44)
- Staphylococcus aureus (strain MRSA252): femB, Aminoacyltransferase FemB (Q6GH30)
- Staphylococcus aureus (strain MSSA476): femB, Aminoacyltransferase FemB (Q6G9I4)
- Staphylococcus aureus (strain MW2): femB, Aminoacyltransferase FemB (Q8NWU0)
- Staphylococcus aureus (strain Mu50 / ATCC 700699): femB, Aminoacyltransferase FemB (P0A0A6)
- Staphylococcus aureus (strain N315): femB, Aminoacyltransferase FemB (P0A0A7)
- Staphylococcus aureus (strain bovine RF122 / ET3-1): femB, Aminoacyltransferase FemB (Q2YXZ4)
- Staphylococcus epidermidis: femB, Aminoacyltransferase FemB (P95735)
- Staphylococcus epidermidis (strain ATCC 12228 / FDA PCI 1200): femB, Aminoacyltransferase FemB (Q8CPA8)
- Staphylococcus epidermidis (strain ATCC 35984 / DSM 28319 / BCRC 17069 / CCUG 31568 / BM 3577 / RP62A): femB, Aminoacyltransferase FemB (Q5HPG5)

Literature: PMID:15228543, PMID:9393725
